VPS8 (SGD:S000000002)
Organism: Saccharomyces cerevisiae S288C
Type: Gene Ontology causal activity model

Annotated activities:
- VPS8 has GTPase binding; input VPS21 [physical interaction: PMID 19828734]
- VPS8 has GTPase binding [direct assay: PMID 19828734]
- VPS8 acts in late endosome to vacuole transport via multivesicular body sorting pathway [mutant phenotype: PMID 19828734]
- VPS8 acts in plasma membrane organization [mutant phenotype: PMID 39002672]
- VPS8 acts in protein targeting to vacuole [mutant phenotype: PMID 20173035]
- VPS8 has protein-membrane adaptor activity [mutant phenotype: PMID 19828734]
- VPS8 has zinc ion binding [automatically integrated combinatorial: PMID 30358795]
Other statements:
- VPS8 (located in late endosome) [direct assay: PMID 19828734]
- VPS8 (located in membrane) [direct assay: PMID 8969229]
- VPS8 (part of CORVET complex) [direct assay: PMID 17488625]